geranylgeranyl-diphosphate diphosphate-lyase (cyclooctat-9-en-7-ol-forming)
KEGG reaction R10763

## Equation
Geranylgeranyl diphosphate + H2O <=> Cyclooctat-9-en-7-ol + Diphosphate

## Compounds
- H2O (C00001, H2O)
- Diphosphate (C00013, H4P2O7)
- Geranylgeranyl diphosphate (C00353, C20H36O7P2)
- Cyclooctat-9-en-7-ol (C20834, C20H34O)

## Substrate-product pairs
- Geranylgeranyl diphosphate / Cyclooctat-9-en-7-ol (RC03272)

## Pathways
- Biosynthesis of various other secondary metabolites (map00997)
- Metabolic pathways (map01100)
- Biosynthesis of secondary metabolites (map01110)

## Modules
- Cyclooctatin biosynthesis, dimethylallyl-PP + isopentenyl-PP => cyclooctatin (M00921)

## Enzymes
- cyclooctat-9-en-7-ol synthase (EC 4.2.3.146)

## Orthologs
- cyclooctat-9-en-7-ol synthase (cotB2, K18686)

## Cross-references
- RHEA: 41631
